Organism: Mus musculus

Receptors in cell-cell communication lists:
1. Cd80 (T-lymphocyte activation antigen CD80): listed by ConnectomeDB2025, LIANA mouse consensus, NicheNet v1, OmniPath ligrecextra; inferred from the human pair; PMID 17953528, 1847722, 2164219, 7545666, 15610849, 21982860, 21487479, 7964482
2. Cd86 (T-lymphocyte activation antigen CD86): listed by Baccin 2020, ConnectomeDB2025, LIANA mouse consensus, OmniPath ligrecextra; inferred from the human pair; membrane ligand; curators' verdict: correct; PMID 7534620, 21931534, 21487479, 7513726, 11021528
3. Cd4 (T-cell surface glycoprotein CD4): listed by NicheNet v1; predicted
4. Ctla4 (Cytotoxic T-lymphocyte protein 4): listed by NicheNet v1; predicted

Ligand: Cd28
Protein name: T-cell-specific surface glycoprotein CD28